Caption: Model of regulation of feeding by serotonin. A, In response to serotonin, SER-7 in MC cell-autonomously activates its downstream Gsα signaling pathway, which subsequently stimulates pharyngeal pumping by activating cholinergic transmission from MC to the pharyngeal muscles. B, In response to serotonin, SER-7 in M4 (and possibly in M2) activates its downstream G12α pathways in a cell-autonomous manner, which subsequently activates M4. The stimulus from active M4, along with dense core vesicle release controlled by an unidentified pathway, activates isthmus peristalsis. The Gsα signaling pathway and downstream cholinergic transmission also contribute to activating isthmus peristalsis, but their sites of action have not been characterized. Given that expression of SER-7 in M4 fully restored isthmus peristalsis rate in the ser-7 null mutant, it is plausible that release of dense core vesicles from the unidentified cells is constitutively active rather than triggered by serotonin. C, Stimuli from an active M4 neuron and from the anterior part of the pharynx, excited by pumping, are both required to activate isthmus peristalsis. In the absence of either stimulus, isthmus peristalsis does not occur.
Paper: Serotonin Activates Overall Feeding by Activating Two Separate Neural Pathways in Caenorhabditis elegans. Bo-mi Song, et al. J Neurosci. 2012 Feb 8;32(6):1920-1931. PMC3463504, F5
Pathway figure: Model of regulation of feeding by serotonin
